Functional roles, each with the reactions it catalyses.

Acetaldehyde dehydrogenase (EC 1.2.1.10)
  NAD + CoA + Acetaldehyde <=> NADH + Acetyl-CoA + H+ (rxn00171)
4-hydroxy-2-oxovalerate aldolase (EC 4.1.3.-)
  Pyruvate + Acetaldehyde <=> 4-Hydroxy-2-oxovalerate (rxn00540)
2-keto-4-pentenoate hydratase (EC 4.2.1.-)
  H2O + Oxopent-4-enoate <=> 4-Hydroxy-2-oxovalerate (rxn01893)
2,4-dihydroxyhept-2-ene-1,7-dioic acid aldolase (EC 4.1.2.-)
  Pyruvate + 4-Oxobutanoate <=> 2,4-Dihydroxyhept-2-enedioate (rxn01203)
2-oxo-hepta-3-ene-1,7-dioic acid hydratase (EC 4.2.-.-)
  H2O + 2-Oxohept-3-enedioate <=> 2,4-Dihydroxyhept-2-enedioate (rxn02883)
4-hydroxyphenylacetate 3-monooxygenase (EC 1.14.13.3)
  NADH + O2 + H+ + 4-Hydroxyphenylacetate => H2O + NAD + Homoprotocatechuate (rxn01945)
  NADH + O2 + H+ + 3-Hydroxyphenylacetate => H2O + NAD + Homoprotocatechuate (rxn02363)
3,4-dihydroxyphenylacetate 2,3-dioxygenase (EC 1.13.11.15)
  O2 + Homoprotocatechuate => H+ + 5-Carboxymethyl-2-hydroxymuconic semialdehyde (rxn02366)
5-carboxymethyl-2-hydroxymuconate semialdehyde dehydrogenase (EC 1.2.1.60)
  H2O + NAD + 5-Carboxymethyl-2-hydroxymuconic semialdehyde => NADH + 2 H+ + 5-Carboxymethyl-2-hydroxymuconate (rxn03055)
5-carboxymethyl-2-hydroxymuconate delta-isomerase (EC 5.3.3.10)
  5-Carboxymethyl-2-hydroxymuconate <=> 5-Carboxy-2-oxohept-3-enedioate (rxn03040)
3-(3-hydroxy-phenyl)propionate hydroxylase (EC 1.14.13.-)
  NADH + O2 + H+ + Melilotate => H2O + NAD + 2,3-Dihydroxyphenylpropanoate (rxn02416)
  NADH + O2 + H+ + Dihydro-3-coumaric acid => H2O + NAD + 2,3-Dihydroxyphenylpropanoate (rxn04601)
  NADH + O2 + H+ + 3-Coumaric acid => H2O + NAD + 2,3-dihydroxicinnamic acid (rxn04602)
2,3-dihydroxyphenylpropionate 1,2-dioxygenase (EC 1.13.11.-)
  O2 + 2,3-Dihydroxyphenylpropanoate => H+ + 2-Hydroxy-6-oxonona-2,4-diene-1,9-dioate (rxn03038)
  O2 + 2,3-dihydroxicinnamic acid => H+ + 2-Hydroxy-6-ketononatrienedioate (rxn04603)
2-hydroxy-6-ketonona-2,4-dienedioic acid hydrolase (EC 3.7.1.-)
  H2O + 2-Hydroxy-6-oxonona-2,4-diene-1,9-dioate => Succinate + H+ + Oxopent-4-enoate (rxn01895)
  H2O + 2-Hydroxy-6-ketononatrienedioate => H+ + Fumarate + Oxopent-4-enoate (rxn04604)
4-oxalocrotonate tautomerase (EC 5.3.2.-)
  2-Hydroxymuconate <=> 4-Oxalocrotonate (rxn02788)

Name of this SEED subsystem: Central meta-cleavage pathway of aromatic compound degradation
Class: Metabolism of Aromatic Compounds > Metabolism of central aromatic intermediates